A drug group

[Class]
Antibacterial
DG01710  beta-Lactam antibiotic
DG01714  Cephalosporin skeleton group
DG01488  Cephem
DG01776  Third-generation cephalosporin
DG01804  Oxyimino beta-lactam

The drug group described above: Cefodizime
KEGG drug group DG00578

[Members]
D07643  Cefodizime (INN)
D01863  Cefodizime sodium (JP18)

[Comment]
ATC code: J01DD09
